ddx61 (ZFIN:ZDB-GENE-030131-6611)
Organism: Danio rerio
Type: Gene Ontology causal activity model

Annotated activities:
- ddx61 acts causally upstream of or within response to heat [genetic interaction: PMID 27489304]
- ddx61 acts causally upstream of or within cytoplasmic stress granule assembly [genetic interaction: PMID 27489304]
Other statements:
- ddx61 (located in cytoplasmic ribonucleoprotein granule) [direct assay: PMID 27489304]